MNXR187930: reaction in the MetaNetX namespace

Reaction: alpha-L-sorbopyranose (MNXM1364097) [side 1] + H(+) (MNXM1) [side 2] + N(pros)-phospho-L-histidine residue (MNXM726468) [side 2] = alpha-L-sorbopyranose 1-phosphate (MNXM148879) [side 2] + Protein-Histidines (MNXM680853) [side 2]
Mass and charge balanced. Transport between compartments.

The same reaction in each source database:
- ModelSEED rxn48323: alpha-L-Sorbopyranose [outside] + PTSH-PHOSPHORYLATED [inside] = Protein-Histidines [inside] + alpha-L-sorbopyranose 1-phosphate [inside]
